A biosynthetic gene cluster
Organism: Streptomyces yunnanensis  (NCBI taxon 156453)
Biosynthetic class: ribosomal, RiPP (RiPP type Linaridin)
Locus: CP095749.1. Evidence linking the locus to the compound: Heterologous expression [PMID 37819880, doi:10.1021/acs.jnatprod.3c00527]
Annotation: completeness complete, quality low, entry retired (Missing compound name).

References: PMID 37819880, doi:10.1021/acs.jnatprod.3c00527

This cluster makes  (MIBiG BGC0002888).

